Causal activity model. Organism: Saccharomyces cerevisiae S288C.

1. chromatin binding, enabled by CPX-1884 [direct assay: PMID 40248913]
   part of: regulation of ribosomal protein gene transcription by RNA polymerase II [PMID 40248913]; cellular response to starvation [PMID 40248913]
2. histone deacetylase activity, enabled by CPX-1884 [direct assay: PMID 11287668]
   is causally upstream of or within double-strand break repair [direct assay: PMID 11287668]
3. activity of CPX-1852 [direct assay: PMID 31729385]
   is causally upstream of or within double-strand break repair [mutant phenotype: PMID 31729385]
4. histone H3K9 deacetylase activity, hydrolytic mechanism, enabled by CPX-1852 [direct assay: PMID 42152683]
5. histone H4K5 deacetylase activity, hydrolytic mechanism, enabled by CPX-1852 [direct assay: PMID 42152683]
6. histone H4K12 deacetylase activity, hydrolytic mechanism, enabled by CPX-1852 [direct assay: PMID 42152683]
7. nucleosome binding, enabled by CPX-1852 [direct assay: PMID 42152683]

Gene products: CPX-1852, CPX-1884

Model: Rpd3L and Hda1 histone deacetylases repair DSBs via cohesin loading